Pathway figure: Rankings for pathways 12 to 20 of the test-set for Pathway explorer
Paper: RetroBioCat as a computer-aided synthesis planning tool for biocatalytic reactions and cascades. William Finnigan, et al. Nat Catal. ;4(2):98-104. PMC7116764, F2

Caption: A continuation of , showing rankings for pathways 12 to 20 by RetroBioCat using a maximum of 4 steps and either the default scoring weights, or default weights but with the weight for number of steps with literature precedent set to zero, are shown. Pathways are marked as identified even where RetroBioCat suggests additional steps. * indicates pathways where the data from the relevant paper has not been added to the database of literature precedent reactions in RetroBioCat. TPL: tyrosine phenol lyase, AAD: amino acid deaminase, AADH: amino acid dehydrogenase, TDL: thiamine-dependent lyase, TA: transaminase, PSase: Pictet-Spenglerase, PAL: phenylalanine ammonia lyase, P450: cytochrome P450, ADH: alcohol dehydrogenase, CumDO: cumene dioxygenase, ERED: ene reductase, BVMO: Baeyer-Villiger monooxygenase, SMO: styrene monooxygenase, AlDH: aldehyde dehydrogenase, AlOx: alcohol oxidase.
